CLK2 (Homo sapiens): relations recorded in PhosphoSitePlus

CLK2 controls phosphorylation of PAGE4 [PMID 23186163, 23312004, 24559171, 24719451, 26242913, 28289210]; PTPN1 [PMID 10480872, 11579209, 18691976, 20615878, 22115753, 22617229 and 15 more].
CLK2 has its phosphorylation controlled by AKT1 [PMID 20682768].